Canonical Notch signalling pathway and relevant pharmacological inhibitors under development in cancer
Targeting Notch, Hedgehog, and Wnt pathways in cancer stem cells: clinical update. Naoko Takebe, et al. Nat Rev Clin Oncol. ;12(8):445-464. PMC4520755, Figure 1

The canonical Notch signalling pathway and relevant pharmacological inhibitors under development in cancer. DLL1, DLL3 and DLL4, and Jagged ligands (JAG1 and JAG2) expressed on the cell surface can induce signalling in adjacent cells expressing their cognate receptors Notch1–4. Ligand binding promotes sequential cleavage of the Notch receptors by ADAM/TACE enzymes (S2 cleavage) and then γ-secretase (S3 cleavage), resulting in release the NICD, which interacts with transcriptional regulators in the nucleus to instigate a Notch gene-expression profile. Notch target genes, in turn, regulate pivotal cell-fate choices, including differentiation, cell-cycle progression and survival. The final phenotypic effect is dependent on the specific signalling context, paralogue, ligand and dosage. Under many conditions, and in several types of cancer stem-like cells, Notch signalling can delay differentiation, and maintain proliferative and survival potential. Potential therapeutic inhibitors of targets involved in the Notch signalling include soluble decoy receptors, mAbs targeting the Notch ligands or receptors in the extracellular space, and small-molecules or mAb inhibitors targeting the γ-secretase complex. Abbreviations: ADAM, a disintegrin and metalloproteinase; APH-1/2, anterior pharynx-defective-1/2; CSL, CBF1/Su(H)/Lag-1; DLL, delta-like ligand; HAT, histone acetyltransferase; HES, hairy and enhancer of split-1; JAG1, Jagged-1; JAG2, Jagged-2; mAb, monoclonal antibody; MAML1, Mastermind-like 1; NICD, Notch intracellular domain; NRARP, Notch-regulated ankyrin-repeated protein; SKIP, ski-interacting protein; TACE, TNF-α-converting enzyme (also known as ADAM17).

Candidate Homo sapiens genes, from OCR of the figure and alias matching: DLL3, DLL1, DLL4, JAG2, JAG1, MAML1, MYC, CDKN1A, CCND3, NRARP
